Ligand: OPC-51803
Type: synthetic organic

Targets:
V1A receptor [AVPR1A] (agonist, full agonist; pKi 6.1; human; PMID 10780976)
V2 receptor [AVPR2] (agonist, full agonist, selective; pKi 7.0; human; PMID 10780976)